Oxidative phosphorylation in Staphylococcus aureus (strain COL)

Class: Energy metabolism

Member: Probable quinol oxidase subunit 1, gene qoxB (SACOL1069), UniProt Q5HH24, EC 1.10.3.-
  2 a quinol + O2 = 2 a quinone + 2 H2O [RHEA:55376]
  Cofactors: Cu cation, ferriheme a
  Location: Cell membrane; Multi-pass membrane protein
